Organism: Homo sapiens
Assembly: Heterotrimer

Components:
- SMG8 (Nonsense-mediated mRNA decay factor SMG8, UniProt Q8ND04), 1 copy
- SMG1 (Serine/threonine-protein kinase SMG1, UniProt Q96Q15), 1 copy
- SMG9 (Nonsense-mediated mRNA decay factor SMG9, UniProt Q9H0W8), 1 copy

EC: 2.7.11.1
Rhea reactions: RHEA:17989, RHEA:46608
Reactome: R-HSA-927853
PDB structures: 6L54, 6SYT, 7PW9
EMDB maps: EMD-0837, EMD-10347, EMD-13679
hu.MAP: huMAP3_04020.1, huMAP3_02667.1
Evidence: physical interaction evidence used in manual assertion (ECO:0000353); intact:EBI-3903884
References: PMID 33205750, PMID 34698635, PMID 31792449, PMID 31729466

Complex: SMG1C protein kinase complex
Complex Portal accession: CPX-2827
Also called: SMG1-8-9 complex

Forms to modulate the protein kinase activity of SMG1. When active, SMG1 mediates phosphorylation of the RNA helicase UPF1 (Q92900), a key player in the nonsense-mediated decay pathway.

Properties: The C-terminal kinase inhibitory domain of SMG8 inhibits the kinase activity of SMG1 by covering the catalytic pocket and sterically hindering substrate entry. It has been proposed that ATP binding triggers the SMG1 kinase to adopt an autoinhibited conformation mediated by the concerted action of the SMG1 insertion domain (2427–3606) in cis and the SMG8 C-terminus in trans. The presence of the correct substrate and possibly other factors/cues trigger the release of the autoinhibition and activity of the kinase toward UPF1. It is possible that complex dissociation is not required for activation.

Gene Ontology: serine/threonine protein kinase complex (GO:1902554); protein kinase activity (GO:0004672); regulation of nuclear-transcribed mRNA catabolic process, nonsense-mediated decay (GO:2000622)